pseudopederin (cpd45974) in ModelSEED biochemistry

formula C24H43NO9, charge 0, mass 489.605; SMILES C=C1C[C@](O)([C@H](O)C(=O)N[C@@H](OC)[C@@H]2C[C@@H](O)C(C)(C)[C@@H](C[C@@H](COC)OC)O2)O[C@H](C)[C@@H]1C; InChIKey NNNVJFAPLNIYPF-FQZCGRDXSA-N

MetaCyc CPD-22182

Formed in:
- pederin precursor => pseudopederin (rxn59450)
Consumed in:
- S-Adenosyl-L-methionine + pseudopederin <=> S-Adenosyl-homocysteine + H+ + Pederin (rxn57225)